Regulog: Pden_3389 - Rhodobacterales
Species: Rhodobacterales
Database: RegPrecise 3
Biological process: Glycolate utilization; Lactate utilization
Regulator family: GntR/Others
Regulator type: Transcription factor
Genomes: Roseovarius nubinhibens ISM (7 genes); Jannaschia sp. CCS1 (7 genes); Roseovarius sp. 217 (9 genes); Paracoccus denitrificans PD1222 (6 genes)
Most common sites: ACATTGCATGCAATGT, ATTTTGCATTCACTAT, AAAATGCATTCATTAT, ATAATGAATGCATTTT, ATAGTGAATGCAAAAT, CGATTGTATGCATAAT

Regulated gene orthologs, most conserved first:
- tctC (Tricarboxylate transport protein TctC, periplasmic binding subunit): 4 of 4 genomes (ISM_03995, Jann_1161, ROS217_09180, Pden_3387)
- tctB (Tricarboxylate transport protein TctB, small permease component): 4 of 4 genomes (ISM_04000, Jann_1160, ROS217_09175, Pden_3385)
- tctA (Tricarboxylate transport membrane protein TctA, large permease component): 4 of 4 genomes (ISM_04005, Jann_1159, ROS217_09170, Pden_3384)
- Pden_3389 (Transcriptional regulator associated with tricarboxylic transport, GntR family): 4 of 4 genomes (ISM_03985, Jann_1164, ROS217_09195, Pden_3389)
- sgaA (Serine--glyoxylate aminotransferase (EC 2.6.1.45)): 3 of 4 genomes (ISM_03990, Jann_1162, ROS217_09185)
- dld2 (D-lactate dehydrogenase, alternative): 3 of 4 genomes (ISM_04010, Jann_1163, ROS217_09190)
- Jann_1165 (2-keto-4-pentenoate hydratase (EC 4.2.1.-)): 3 of 4 genomes (ISM_03980, Jann_1165, ROS217_09155)
- caiB (L-carnitine dehydratase/bile acid-inducible protein F): 1 of 4 genomes (ROS217_09160)
